N,N-dihydroxyhomomethionine (cpd24142) in ModelSEED biochemistry

formula C6H12NO4S, charge -1, mass 195.0; SMILES CSCCC[C@@H](C(=O)[O-])N(O)O; InChIKey CTFNBPCKMHCTPC-YFKPBYRVSA-M

MetaCyc CPD-14046

Formed in:
- NADPH + O2 + H+ + N-hydroxyhomomethionine => H2O + NADP + N,N-dihydroxyhomomethionine (rxn23317, EC 1.14.13.-)
- O2 + Reduced flavin + N-hydroxyhomomethionine <=> H2O + H+ + Flavin + N,N-dihydroxyhomomethionine (rxn40992)
Consumed in:
- H+ + N,N-dihydroxyhomomethionine => H2O + CO2 + 4-Methylthiobutanaldoxime (rxn23318, EC 1.14.13.-)